Organism: Homo sapiens
Source: PhosphoSitePlus regulatory sites

Modified sites with a known effect (1):
- Y377 phosphorylation: EDSDDSDyENLIDPT | function: molecular association, regulation | protein binding: LNK (induced) | note: interaction with LNK further regulates LNK interaction with BRISC | PMID 30755420

Protein: ABRAXAS2 (abraxas 2, BRISC complex subunit)
Protein type: Ubiquitin conjugating system
UniProt: Q15018
